Reaction: an N-acylsphingosine + a phosphatidylcholine = an N-acyl-sphingosylphosphorylcholine + a 1,2-diacyl-sn-glycerol
Not balanced or not checked.
Compounds:
- an N-acylsphingosine (MNXM1105909; metacycM:N-Acylsphingosine), C19H36NO3*, charge 0, SMILES [*]C(=O)N[C@@H](CO)[C@H](O)/C=C/CCCCCCCCCCCCC
- a phosphatidylcholine (MNXM726688; metacycM:PHOSPHATIDYLCHOLINE), C10H19NO8P*2, charge 1, SMILES [*]C(=O)OC[C@H](COP(=O)(O)OCC[N+](C)(C)C)OC([*])=O
- an N-acyl-sphingosylphosphorylcholine (MNXM1107930; metacycM:N-acyl-sphingosylphosphorylcholine), C24H48N2O6P*, charge 0, SMILES [*]C(=O)N[C@@H](COP(=O)([O-])OCC[N+](C)(C)C)[C@H](O)/C=C/CCCCCCCCCCCCC
- a 1,2-diacyl-sn-glycerol (MNXM738562; metacycM:DIACYLGLYCEROL), C5H6O5*2, charge 0, SMILES [*]C(=O)OC[C@H](CO)OC([*])=O

The same reaction in each source database:
- MetaCyc: an N-acylsphingosine + a phosphatidylcholine => an N-acyl-sphingosylphosphorylcholine + a 1,2-diacyl-sn-glycerol

Names: sphingomyelin synthase
EC numbers: 2.7.8.27 (sphingomyelin synthase)
Source identifiers: MetaCyc RXN-15211
MetaNetX MNXR119217
